Organism: Methanocaldococcus jannaschii (strain ATCC 43067 / DSM 2661 / JAL-1 / JCM 10045 / NBRC 100440) (Methanococcus jannaschii)

Member: Fructose-bisphosphate aldolase/6-deoxy-5-ketofructose 1-phosphate synthase, gene MJ1585, UniProt Q58980, EC 2.2.1.11, 4.1.2.13
  beta-D-fructose 1,6-bisphosphate = D-glyceraldehyde 3-phosphate + dihydroxyacetone phosphate [RHEA:14729] PMID:17014089
  beta-D-fructose 1,6-bisphosphate + methylglyoxal = 1-deoxy-D-threo-hexo-2,5-diulose 6-phosphate + D-glyceraldehyde 3-phosphate [RHEA:31911] PMID:17014089
  beta-D-fructose 1-phosphate + methylglyoxal = 1-deoxy-D-threo-hexo-2,5-diulose 6-phosphate + D-glyceraldehyde [RHEA:32259] PMID:17014089

Pathway: Aromatic compound metabolism in Methanocaldococcus jannaschii (strain ATCC 43067 / DSM 2661 / JAL-1 / JCM 10045 / NBRC 100440) (Methanococcus jannaschii).
